# urea carboxylase / allophanate hydrolase
KEGG ortholog K14541
Symbol: DUR1
EC: 6.3.4.6, 3.5.1.54

Reactions catalysed
* Urea-1-carboxylate + H2O <=> 2 CO2 + 2 Ammonia (R00005)
* ATP + Urea + HCO3- <=> ADP + Orthophosphate + Urea-1-carboxylate (R00774)

Pathways
* Arginine biosynthesis (map00220)
* Atrazine degradation (map00791)
* Metabolic pathways (map01100)
* Biosynthesis of secondary metabolites (map01110)
* Microbial metabolism in diverse environments (map01120)

Functional classification
* Enzymes > 3. Hydrolases > 3.5  Acting on carbon-nitrogen bonds, other than peptide bonds > 3.5.1  In linear amides > 3.5.1.54  allophanate hydrolase
* Enzymes > 6. Ligases > 6.3  Forming carbon-nitrogen bonds > 6.3.4  Other carbon-nitrogen ligases > 6.3.4.6  urea carboxylase

Genes in model organisms
* Saccharomyces cerevisiae (budding yeast): DUR12

Cross-references
* COG: COG0154 COG0439 COG1984
* GO: 0004847 0004039

References
* Genbauffe FS and Cooper TG. Induction and repression of the urea amidolyase gene in Saccharomyces cerevisiae. Mol Cell Biol 6:3954-64 (1986) PMID:3025621
* Genbauffe FS and Cooper TG. The urea amidolyase (DUR1,2) gene of Saccharomyces cerevisiae. DNA Seq 2:19-32 (1991) PMID:1802034
